Ethacrynic Acid
Homo sapiens, Comparative Toxicogenomics Database, MeSH D004976

Ethacrynic Acid results in increased expression of protein:
- DDIT3, SRXN1, TNFAIP3 (PMID 35724838)
- GSTP1, MAP2K1, MAPK3 (PMID 14556662)
- HMOX1, NFE2L2 (PMID 20934533)
- BCL2L1 (PMID 23082001)

Ethacrynic Acid results in increased expression of mRNA:
- AKR1C1, CYP1A1 (PMID 9973208)
- CDKN1A (PMID 25817893)
- DDIT3 (PMID 17171638)
- FZD5 (PMID 20011538)
- HMOX1 (PMID 20934533)

Ethacrynic Acid results in decreased expression of protein:
- CFLAR, MCL1 (PMID 23082001)
- MAPK14, MAPK8 (PMID 14556662)

Ethacrynic Acid results in decreased expression of mRNA:
- CCND1, FN1, LEF1 (PMID 20011538)

Ethacrynic Acid results in increased cleavage of protein:
- CASP8, CASP9 (PMID 23082001)

Ethacrynic Acid results in decreased activity of protein:
- GSTP1 (PMID 15911318)
- SLC12A2 (PMID 29959396)

Ethacrynic Acid affects the localization of protein:
- NFE2L2 (PMID 20934533)
- TP53 (PMID 25817893)

Ethacrynic Acid analog results in decreased activity of protein:
- GSTP1 (PMID 15911318)

Ethacrynic Acid results in increased activity of protein:
- HSF1 (PMID 34170685)

Ethacrynic Acid binds to protein:
- LEF1 (PMID 20011538)

Interactions in context:
- ABCC1 protein results in decreased susceptibility to Ethacrynic Acid (PMID 10900222)
- GSTP1 protein promotes the reaction [ABCC1 protein results in decreased susceptibility to Ethacrynic Acid] (PMID 10900222)
- ABCC2 protein results in increased transport of Ethacrynic Acid (PMID 16316932)
- [Arsenic Trioxide co-treated with Ethacrynic Acid] results in increased expression of BCL2L1 protein (PMID 23082001)
- [Arsenic Trioxide co-treated with Ethacrynic Acid] results in decreased expression of BIRC5 protein (PMID 23082001)
- [Arsenic Trioxide co-treated with Ethacrynic Acid] results in increased cleavage of CASP3 protein (PMID 23082001)
- GSTP1 mutant form promotes the reaction [[Arsenic Trioxide co-treated with Ethacrynic Acid] results in increased cleavage of CASP3 protein] (PMID 23082001)
- [MCL1 mutant form results in increased susceptibility to [Ethacrynic Acid co-treated with Arsenic Trioxide]] which results in increased cleavage of CASP3 protein (PMID 23082001)
- pyrazolanthrone inhibits the reaction [[Arsenic Trioxide co-treated with Ethacrynic Acid] results in increased cleavage of CASP3 protein] (PMID 23082001)
- [Arsenic Trioxide co-treated with Ethacrynic Acid] results in increased cleavage of CASP8 protein (PMID 23082001)
- Arsenic Trioxide promotes the reaction [Ethacrynic Acid results in increased cleavage of CASP9 protein] (PMID 23082001)
- GSTP1 mutant form promotes the reaction [[Arsenic Trioxide co-treated with Ethacrynic Acid] results in increased cleavage of CASP9 protein] (PMID 23082001)
- MCL1 mutant form promotes the reaction [[Arsenic Trioxide co-treated with Ethacrynic Acid] results in increased cleavage of CASP9 protein] (PMID 23082001)
- CAT mutant form promotes the reaction [Arsenic Trioxide promotes the reaction [Ethacrynic Acid results in decreased expression of MCL1 protein]] (PMID 23082001)
- Ethacrynic Acid inhibits the reaction [CBR1 protein results in increased metabolism of 4-(N-methyl-N-nitrosamino)-1-(3-pyridyl)-1-butanone] (PMID 11306090)
- Arsenic Trioxide promotes the reaction [Ethacrynic Acid results in decreased expression of CFLAR protein] (PMID 23082001)
- Acetylcysteine inhibits the reaction [Ethacrynic Acid results in increased expression of DDIT3 mRNA] (PMID 25817893)
- Glutathione inhibits the reaction [Ethacrynic Acid results in increased expression of DDIT3 mRNA] (PMID 17171638)
- [GCLC protein co-treated with GCLM protein] results in decreased susceptibility to Ethacrynic Acid (PMID 10900222)
- GSTA1 protein affects the metabolism of Ethacrynic Acid analog (PMID 12781783)
- GSTA1 protein results in decreased susceptibility to Ethacrynic Acid (PMID 1985777)
- Ethacrynic Acid inhibits the reaction [GSTA3 protein results in increased metabolism of 1-chloro-2,4-dinitrobenzene-glutathione conjugate] (PMID 23769903)
- Ethacrynic Acid binds to and results in decreased activity of GSTP1 protein (PMID 9463521)
- Ethacrynic Acid inhibits the reaction [Chlorophyllides inhibits the reaction [GSTP1 protein results in increased metabolism of 1-chloro-2,4-dinitrobenzene-glutathione conjugate]] (PMID 23769903)
- Ethacrynic Acid inhibits the reaction [GSTP1 protein affects the metabolism of Isotretinoin] (PMID 9806904)
- Ethacrynic Acid inhibits the reaction [GSTP1 protein results in decreased susceptibility to Etoposide] (PMID 15999103)
- Ethacrynic Acid inhibits the reaction [GSTP1 protein results in increased metabolism of 1-chloro-2,4-dinitrobenzene-glutathione conjugate] (PMID 23769903)
- GSTP1 mutant form promotes the reaction [[Arsenic Trioxide co-treated with Ethacrynic Acid] results in increased cleavage of PARP1 protein] (PMID 23082001)
- GSTP1 protein affects the metabolism of Ethacrynic Acid analog (PMID 12781783)
- GSTP1 protein results in decreased susceptibility to [Arsenic Trioxide co-treated with Ethacrynic Acid] (PMID 23082001)
- GSTP1 protein results in decreased susceptibility to Ethacrynic Acid (PMID 10900222, 2747627)
- Pyrimethamine inhibits the reaction [GSTP1 protein affects the metabolism of and results in decreased activity of Ethacrynic Acid] (PMID 11807801)
- Quinidine inhibits the reaction [GSTP1 protein affects the metabolism of and results in decreased activity of Ethacrynic Acid] (PMID 11807801)
- Quinine inhibits the reaction [GSTP1 protein affects the metabolism of and results in decreased activity of Ethacrynic Acid] (PMID 11807801)
- Tetracycline inhibits the reaction [GSTP1 protein affects the metabolism of and results in decreased activity of Ethacrynic Acid] (PMID 11807801)
- GSTZ1 protein affects the metabolism of Ethacrynic Acid (PMID 9396740)
- Acetylcysteine inhibits the reaction [Ethacrynic Acid results in increased expression of HMOX1 mRNA] (PMID 20934533)
- Acetylcysteine inhibits the reaction [Ethacrynic Acid results in increased expression of HMOX1 protein] (PMID 20934533)
- Deferoxamine inhibits the reaction [Ethacrynic Acid affects the localization of HMOX1 protein] (PMID 26945724)
- Deferoxamine inhibits the reaction [Ethacrynic Acid results in increased expression of HMOX1 mRNA] (PMID 26945724)
- Glutathione inhibits the reaction [Ethacrynic Acid results in increased expression of HMOX1 mRNA] (PMID 20934533)
- Glutathione inhibits the reaction [Ethacrynic Acid results in increased expression of HMOX1 protein] (PMID 20934533)
- Ethacrynic Acid inhibits the reaction [IL1B protein results in increased expression of ICAM1 protein] (PMID 35724838)
- Ethacrynic Acid inhibits the reaction [TNF protein results in increased expression of ICAM1 protein] (PMID 35724838)
- Ethacrynic Acid inhibits the reaction [IL1B protein affects the localization of NFKBIA protein] (PMID 35724838)
- Ethacrynic Acid inhibits the reaction [IL1B protein affects the localization of RELA protein] (PMID 35724838)
- Ethacrynic Acid inhibits the reaction [IL1B protein results in increased expression of TNFAIP3 protein] (PMID 35724838)
- [Ethacrynic Acid co-treated with Arsenic Trioxide] results in increased phosphorylation of JUN protein (PMID 23082001)
- pyrazolanthrone inhibits the reaction [[Ethacrynic Acid co-treated with Arsenic Trioxide] results in increased phosphorylation of JUN protein] (PMID 23082001)
- Acetylcysteine inhibits the reaction [Arsenic Trioxide promotes the reaction [Ethacrynic Acid results in decreased expression of MCL1 protein]] (PMID 23082001)
- Arsenic Trioxide promotes the reaction [Ethacrynic Acid results in decreased expression of MCL1 protein] (PMID 23082001)
- benzyloxycarbonylleucyl-leucyl-leucine aldehyde inhibits the reaction [Arsenic Trioxide promotes the reaction [Ethacrynic Acid results in decreased expression of MCL1 protein]] (PMID 23082001)
- MCL1 mutant form promotes the reaction [[Arsenic Trioxide co-treated with Ethacrynic Acid] results in increased cleavage of PARP1 protein] (PMID 23082001)
- MCL1 mutant form results in increased susceptibility to [Ethacrynic Acid co-treated with Arsenic Trioxide] (PMID 23082001)
- pyrazolanthrone inhibits the reaction [Arsenic Trioxide promotes the reaction [Ethacrynic Acid results in decreased expression of MCL1 protein]] (PMID 23082001)
- Ethacrynic Acid results in increased expression of and affects the localization of NFE2L2 protein (PMID 35724838)
- ferrous sulfate inhibits the reaction [Deferoxamine inhibits the reaction [Ethacrynic Acid affects the localization of NFE2L2 protein]] (PMID 26945724)
- Ethacrynic Acid inhibits the reaction [TNF protein affects the localization of NFKBIA protein] (PMID 35724838)
- Acetylcysteine inhibits the reaction [[Arsenic Trioxide co-treated with Ethacrynic Acid] results in increased cleavage of PARP1 protein] (PMID 23082001)
- [Arsenic Trioxide co-treated with Ethacrynic Acid] results in increased cleavage of PARP1 protein (PMID 23082001)
- benzyloxycarbonyl-valyl-alanyl-aspartic acid analog inhibits the reaction [[Arsenic Trioxide co-treated with Ethacrynic Acid] results in increased cleavage of PARP1 protein] (PMID 23082001)
- pyrazolanthrone inhibits the reaction [[Arsenic Trioxide co-treated with Ethacrynic Acid] results in increased cleavage of PARP1 protein] (PMID 23082001)
- Ethacrynic Acid inhibits the reaction [TNF protein affects the localization of RELA protein] (PMID 35724838)
- Ethacrynic Acid inhibits the reaction [SLC12A2 protein results in increased uptake of Rubidium] (PMID 29959396)
- Ethacrynic Acid inhibits the reaction [TNF protein results in increased expression of TNFAIP3 protein] (PMID 35724838)
- [Arsenic Trioxide co-treated with Ethacrynic Acid] results in decreased expression of XIAP protein (PMID 23082001)

Effects on cell and tissue processes:
- 6-hydroxy-2,5,7,8-tetramethylchroman-2-carboxylic acid inhibits the reaction [Arsenic Trioxide promotes the reaction [Ethacrynic Acid results in increased apoptotic process]], in HL-60 Cells (PMID 23082001)
- [Arsenic Trioxide co-treated with Ethacrynic Acid] results in increased apoptotic process, in B-Lymphocytes, Cell Line, Tumor (PMID 23082001)
- Arsenic Trioxide promotes the reaction [Ethacrynic Acid results in increased apoptotic process], in HL-60 Cells (PMID 23082001)
- Arsenic Trioxide promotes the reaction [Ethacrynic Acid results in increased apoptotic process], in K562 Cells (PMID 23082001)
- benzyloxycarbonyl-isoleucyl-glutamyl-threonyl-aspartic acid fluoromethyl ketone affects the reaction [Arsenic Trioxide promotes the reaction [Ethacrynic Acid results in increased apoptotic process]], in HL-60 Cells (PMID 23082001)
- benzyloxycarbonyl-leucyl-glutamyl-histidyl-aspartic acid fluoromethyl ketone inhibits the reaction [Arsenic Trioxide promotes the reaction [Ethacrynic Acid results in increased apoptotic process]], in HL-60 Cells (PMID 23082001)
- benzyloxycarbonyl-valyl-alanyl-aspartic acid analog inhibits the reaction [Arsenic Trioxide promotes the reaction [Ethacrynic Acid results in increased apoptotic process]], in HL-60 Cells (PMID 23082001)
- CAT mutant form promotes the reaction [Arsenic Trioxide promotes the reaction [Ethacrynic Acid results in increased apoptotic process]], in K562 Cells (PMID 23082001)
- Ethacrynic Acid results in increased apoptotic process, in HL-60 Cells (PMID 23082001)
- Ethacrynic Acid results in increased apoptotic process, in K562 Cells (PMID 23082001)
- GSTP1 mutant form promotes the reaction [Arsenic Trioxide promotes the reaction [Ethacrynic Acid results in increased apoptotic process]], in K562 Cells (PMID 23082001)
- GSTP1 protein inhibits the reaction [[Arsenic Trioxide co-treated with Ethacrynic Acid] results in increased apoptotic process], in B-Lymphocytes, Cell Line, Tumor (PMID 23082001)
- MCL1 mutant form promotes the reaction [Arsenic Trioxide promotes the reaction [Ethacrynic Acid results in increased apoptotic process]], in K562 Cells (PMID 23082001)
- MCL1 protein inhibits the reaction [Arsenic Trioxide promotes the reaction [Ethacrynic Acid results in increased apoptotic process]], in HL-60 Cells (PMID 23082001)
- pyrazolanthrone inhibits the reaction [Arsenic Trioxide promotes the reaction [Ethacrynic Acid results in increased apoptotic process]], in HL-60 Cells (PMID 23082001)
- 6-hydroxy-2,5,7,8-tetramethylchroman-2-carboxylic acid promotes the reaction [Ethacrynic Acid results in increased cellular response to DNA damage stimulus], in HCT116 Cells (PMID 25817893)
- Acetylcysteine inhibits the reaction [Ethacrynic Acid results in increased cellular response to DNA damage stimulus], in HCT116 Cells (PMID 25817893)
- Ascorbic Acid promotes the reaction [Ethacrynic Acid results in increased cellular response to DNA damage stimulus], in HCT116 Cells (PMID 25817893)
- Buthionine Sulfoximine promotes the reaction [Ethacrynic Acid results in increased cellular response to DNA damage stimulus], in HCT116 Cells (PMID 25817893)
- Deferoxamine inhibits the reaction [Ethacrynic Acid results in increased cellular response to DNA damage stimulus], in HCT116 Cells (PMID 25817893)
- Ethacrynic Acid results in increased cellular response to DNA damage stimulus, in HCT116 Cells (PMID 25817893)
- Acetylcysteine inhibits the reaction [Ethacrynic Acid results in decreased glutathione biosynthetic process], in HCT116 Cells (PMID 25817893)
- Buthionine Sulfoximine promotes the reaction [Ethacrynic Acid results in decreased glutathione biosynthetic process], in HCT116 Cells (PMID 25817893)
- Ethacrynic Acid results in decreased glutathione biosynthetic process, in HCT116 Cells (PMID 25817893)
- Ethacrynic Acid results in decreased glutathione biosynthetic process, in B-Lymphocytes, Cell Line, Tumor (PMID 23082001)
- Ethacrynic Acid results in decreased glutathione biosynthetic process, in Jurkat Cells (PMID 23082001)
- Ethacrynic Acid affects glutathione metabolic process, in HCT116 Cells (PMID 26945724)
- [Ethacrynic Acid affects glutathione metabolic process] which results in decreased abundance of Glutathione, in HCT116 Cells (PMID 26945724)
- Ethacrynic Acid inhibits the reaction [[[Dimethyl Sulfoxide results in increased hepatocyte differentiation] which results in decreased susceptibility to Diclofenac] which results in decreased activity of CASP3 protein], in Hepatocytes, Cell Line (PMID 27313093)
- Ethacrynic Acid promotes the reaction [Diclofenac promotes the reaction [TNF protein inhibits the reaction [[[Dimethyl Sulfoxide results in increased hepatocyte differentiation] which results in decreased susceptibility to Diclofenac] which results in decreased activity of CASP3 protein]]], in Hepatocytes, Cell Line (PMID 27313093)
- [Ethacrynic Acid co-treated with Arsenic Trioxide] results in increased hydrogen peroxide biosynthetic process, in HL-60 Cells (PMID 23082001)
- Ethacrynic Acid results in increased hydrogen peroxide biosynthetic process, in HL-60 Cells (PMID 23082001)
- Ethacrynic Acid promotes the reaction [sodium arsenite affects positive regulation of apoptotic process], in Skin, Cell Line, Tumor (PMID 18328521)
- Ethacrynic Acid results in increased positive regulation of apoptotic process, in Hep G2 Cells (PMID 35724838)
- IL1B protein inhibits the reaction [Ethacrynic Acid results in increased positive regulation of apoptotic process], in Hep G2 Cells (PMID 35724838)
- TNF protein inhibits the reaction [Ethacrynic Acid results in increased positive regulation of apoptotic process], in Hep G2 Cells (PMID 35724838)
- Ethacrynic Acid results in increased positive regulation of necrotic cell death, in Hep G2 Cells (PMID 35724838)
- IL1B protein inhibits the reaction [Ethacrynic Acid results in increased positive regulation of necrotic cell death], in Hep G2 Cells (PMID 35724838)
- TNF protein inhibits the reaction [Ethacrynic Acid results in increased positive regulation of necrotic cell death], in Hep G2 Cells (PMID 35724838)
- [Ethacrynic Acid results in decreased glutathionylation of 15-keto-5,8,11,13-eicosatetraenoic acid] inhibits the reaction [TNF protein results in increased positive regulation of NF-kappaB transcription factor activity], in Blood, Monocytes, Cell Line, Tumor (PMID 25450232)
- Ethacrynic Acid results in increased positive regulation of protein localization to nucleus, in Hep G2 Cells (PMID 35724838)
- [Ethacrynic Acid results in increased positive regulation of protein localization to nucleus] which affects the localization of NFE2L2 protein, in Hep G2 Cells (PMID 35724838)
- Acetylcysteine inhibits the reaction [Ethacrynic Acid results in increased reactive oxygen species metabolic process], in HCT116 Cells (PMID 25817893)
- Deferoxamine inhibits the reaction [Ethacrynic Acid results in increased reactive oxygen species metabolic process], in HCT116 Cells (PMID 25817893)
- Ethacrynic Acid results in increased reactive oxygen species metabolic process, in HCT116 Cells (PMID 25817893)
- Arsenic Trioxide promotes the reaction [Ethacrynic Acid affects regulation of mitochondrial membrane potential], in HL-60 Cells (PMID 23082001)
- Ethacrynic Acid affects regulation of mitochondrial membrane potential, in HL-60 Cells (PMID 23082001)
- [Arsenic Trioxide co-treated with Ethacrynic Acid] results in increased release of cytochrome c from mitochondria, in HL-60 Cells (PMID 23082001)
- Ethacrynic Acid results in increased response to sodium arsenite, in Skin, Cell Line, Tumor (PMID 18328521)
